Automatic matches of the figure's words to Homo sapiens gene names (unchecked): IL6, IL1B, TNF, TGFB1, TGFB2, TGFB3, PML, TLR4, PPARGC1A, SLC10A1

Caption: Potential mechanisms of interaction between NAFLD and CHB and clinical outcomes. Metabolic alterations in NAFLD patients may enhance antiviral responses through activation of innate immunity, such as by activating the TLR4 signaling pathway or suppressing the expression of PGC-1α. NAFLD could also accelerate HBsAg and HBV-DNA clearance by increasing apoptosis in HBV-infected cells. Hepatic steatosis in CHB patients is associated with host metabolic factors, a reduced risk of hyperlipidemia has been observed in patients with CHB. In addition, the higher serum adiponectin level could account for the lower prevalence of steatosis in HBV-infected subjects. Conversely, the overexpression of HBx and the genetic susceptibility to fatty liver in CHB patients induce hepatic lipid accumulation. There are many potential mechanisms for clinical outcomes in NAFLD combined with CHB. Inflammatory cytokines (eg, IL-1, IL-6, TNF-α, TGFβ) released from damaged hepatocytes in NASH can lead to activation and proliferation of hepatic stellate cells. NAFLD-related fat deposition and oxidative stress may create a pro-fibrotic and pro-carcinogenic milieu within the liver. In addition, the PML deficiency-mediated abnormal lipid metabolism induced by HBsAg and the lower levels of global DNA methylation in patients with concurrent NAFLD and CHB could both accelerate the development of cirrhosis and HCC. CHB: Chronic hepatitis B; HBsAg: Hepatitis B surface antigen; HBV: hepatitis B virus; HBx: Hepatitis B protein X; NAFLD: Non-alcoholic fatty liver disease; NASH: Non-alcoholic steatohepatitis; PGC-1α: Peroxisome proliferator-activated receptor-γ coactivator-1α; PML: Promyelocyticleukemia protein; TLR4: Toll-like receptor 4; NTCP: Sodium taurocholate cotransporting polypeptide; IL-1: Interleukin-1; IL-6: Interleukin-6; TNF-α: Tumor necrosis factor-α; TGFβ: Transforming growth factor β.
Paper: Clinical impact and mechanisms of hepatitis B virus infection concurrent with non-alcoholic fatty liver disease. Xin Tong, et al. Chin Med J (Engl). 2022 Jul 20;135(14):1653-1663. PMC9509100, F1
Pathway figure: Clinical impact and mechanisms of hepatitis B virus infection concurrent with non-alcoholic fatty liver disease
